RPL10P7 (Homo sapiens): relations recorded in Comparative Toxicogenomics Database

RPL10P7 is affected by S-(1,2-dichlorovinyl)-L-cysteine [PMID 35811015]; lipopolysaccharide [PMID 35811015].